EMS induces dendritic spine formation in the ARH
Actions of Steroids: New Neurotransmitters. Lauren M. Rudolph, et al. J Neurosci. 2016 Nov 9;36(45):11449-11458. PMC5125212, Figure 2

EMS induces dendritic spine formation in the ARH. A, During low estradiol conditions (e.g., diestrus), ARH neurons have a population of mature spines. B, Estradiol stimulates the ERα-mGluR1a signaling complex, leading to activation of PKC and LIM kinase (LIMK) and the phosphorylation of cofilin. This deactivation of cofilin allows for the formation of immature, filopodial spines. EMS stimulates gene expression through the activation of the MAPK pathway leading to CREB-mediated transcription. C, Spine maturation results in mushroom-shaped spines that are thought to be functional and stable. The time course of spine maturation coincides with the display of lordosis behavior in the female rat, beginning 20 h after estradiol treatment. Spine maturation is regulated by either gene transcription resulting from membrane to nucleus signaling (B) or direct nuclear action (C).
